RTKN: innate immunity interactions
Curated in InnateDB. Organism: Homo sapiens.

RHOA interacts with RTKN (physical association). gst pull down, myeloblast, promyelocytic leukemia cell line, PMID 16449524; pull down, PMID 12593858; affinity chromatography technology, PMID 15467718; affinity chromatography technology, PMID 15652748; affinity chromatography technology, PMID 15889147; affinity chromatography technology, PMID 15834426; affinity chromatography technology, PMID 15766663